Reaction catalysed:
- myo-inositol + ATP = 1D-myo-inositol 3-phosphate + ADP + H(+)
Rhea reactions: myo-inositol + ATP = 1D-myo-inositol 3-phosphate + ADP + H(+) (RHEA:21804)

Swiss-Prot proteins (3 in 3 organisms):
- Arabidopsis thaliana (Mouse-ear cress): At5g58730 (Q93Z01)
- Oryza sativa subsp. japonica (Rice): MIK (Q84R36)
- Zea mays (Maize): MIK (Q5GA22)

This is EC 2.7.1.64, inositol 3-kinase.
Other names: inositol 1-kinase; myo-inositol 1-kinase; myoinositol kinase
Class: Transferases (EC 2.-.-.-) > Transferring phosphorus-containing groups (EC 2.7.-.-) > Phosphotransferases with an alcohol group as acceptor (EC 2.7.1.-)
